Organism: Homo sapiens
Source: CORUM
Purification: affinity chromatography technology; coimmunoprecipitation
Reference: PMID 15806160

Subunits (2):
- AKT1 (AKT serine/threonine kinase 1): RAC-alpha serine/threonine-protein kinase
- YBX1 (Y-box binding protein 1): Y-box-binding protein 1

Complex: YBX1-AKT1 complex
Functions: nucleus; regulation of cell size
Disease: Akt and YB-1 work together to promote the growth and possibly the development of breast tumors.
